CHRM2
Organism: Homo sapiens
Identifier: P08172
Protein name: Muscarinic acetylcholine receptor M2

Regulation collected from pathway and interaction resources:
CHAT+SLC10A4 complex acts on CHRM2 [CellChatDB, CellPhoneDB; PMID 25176177, 33674322]
CHAT+SLC18A3 complex acts on CHRM2 [CellChatDB, CellPhoneDB; PMID 25176177, 33674322]
CHAT+SLC5A7 complex acts on CHRM2 [CellChatDB, CellPhoneDB; PMID 25176177, 33674322]
GRK2 (G protein-coupled receptor kinase 2) inhibits CHRM2 [Cui2007, PhosphoSite, Wang, iPTMnet, phosphoELM; PMID 8119296, 9162044]
GRK5 (G protein-coupled receptor kinase 5) acts on CHRM2 [HPRD, PhosphoPoint, PhosphoSite, phosphoELM; PMID 8288567]
Signalling regulators without a cited paper, each activates CHRM2: CHAT [HPMR, Wang]; FGFR3 [Cui2007, Wang]
Signalling regulators without a cited paper, each acts on CHRM2: CHAT [CellPhoneDB]; GRK1, GRK3, GRK4, GRK6, GRK7, MKNK2 [PhosphoSite, phosphoELM]
187 acts on CHRM2 [Guide2Pharma; PMID 12235229, 7651370, 9224827, 9454790]
Phosphorylation at Ser232 by GRK2 [PhosphoSite, phosphoELM]; GRK3 [PhosphoSite, phosphoELM]; GRK4 [PhosphoSite, phosphoELM]; GRK5 [PhosphoSite, phosphoELM]; GRK6 [PhosphoSite, phosphoELM]; GRK1 [PhosphoSite, phosphoELM]; GRK7 [PhosphoSite, phosphoELM]; MKNK2 [PhosphoSite, phosphoELM]
Phosphorylation at Ser234 by GRK2 [PhosphoSite, phosphoELM]; GRK3 [PhosphoSite, phosphoELM]; GRK4 [PhosphoSite, phosphoELM]; GRK5 [PhosphoSite, phosphoELM]; GRK6 [PhosphoSite, phosphoELM]; GRK1 [PhosphoSite, phosphoELM]; GRK7 [PhosphoSite, phosphoELM]; MKNK2 [PhosphoSite, phosphoELM]
Phosphorylation at Ser250 by GRK2 [PhosphoSite, phosphoELM]; GRK3 [PhosphoSite, phosphoELM]; GRK4 [PhosphoSite, phosphoELM]; GRK5 [PhosphoSite, phosphoELM]; GRK6 [PhosphoSite, phosphoELM]; GRK1 [PhosphoSite, phosphoELM]; GRK7 [PhosphoSite, phosphoELM]; MKNK2 [PhosphoSite, phosphoELM]
Phosphorylation at Ser251 by GRK2 [PhosphoSite, phosphoELM]; GRK3 [PhosphoSite, phosphoELM]; GRK4 [PhosphoSite, phosphoELM]; GRK5 [PhosphoSite, phosphoELM]; GRK6 [PhosphoSite, phosphoELM]; GRK1 [PhosphoSite, phosphoELM]; GRK7 [PhosphoSite, phosphoELM]; MKNK2 [PhosphoSite, phosphoELM]
Phosphorylation at Thr271 by GRK2 [PhosphoSite, phosphoELM]; GRK3 [PhosphoSite, phosphoELM]; GRK4 [PhosphoSite, phosphoELM]; GRK5 [PhosphoSite, phosphoELM]; GRK6 [PhosphoSite, phosphoELM]; GRK1 [PhosphoSite, phosphoELM]; GRK7 [PhosphoSite, phosphoELM]; MKNK2 [PhosphoSite, phosphoELM]
Phosphorylation at Ser282 by GRK2 [PhosphoSite, phosphoELM]; GRK3 [PhosphoSite, phosphoELM]; GRK4 [PhosphoSite, phosphoELM]; GRK5 [PhosphoSite, phosphoELM]; GRK6 [PhosphoSite, phosphoELM]; GRK1 [PhosphoSite, phosphoELM]; GRK7 [PhosphoSite, phosphoELM]; MKNK2 [PhosphoSite, phosphoELM]
Phosphorylation at Ser283 by GRK2 [PhosphoSite, phosphoELM]; GRK3 [PhosphoSite, phosphoELM]; GRK4 [PhosphoSite, phosphoELM]; GRK5 [PhosphoSite, phosphoELM]; GRK6 [PhosphoSite, phosphoELM]; GRK1 [PhosphoSite, phosphoELM]; GRK7 [PhosphoSite, phosphoELM]; MKNK2 [PhosphoSite, phosphoELM]
Phosphorylation at Ser286 by GRK2 [PhosphoSite, phosphoELM]; GRK3 [PhosphoSite, phosphoELM]; GRK4 [PhosphoSite, phosphoELM]; GRK5 [PhosphoSite, phosphoELM]; GRK6 [PhosphoSite, phosphoELM]; GRK1 [PhosphoSite, phosphoELM]; GRK7 [PhosphoSite, phosphoELM]; MKNK2 [PhosphoSite, phosphoELM]
Phosphorylation at Thr287 by GRK2 [PhosphoSite, phosphoELM]; GRK3 [PhosphoSite, phosphoELM]; GRK4 [PhosphoSite, phosphoELM]; GRK5 [PhosphoSite, phosphoELM]; GRK6 [PhosphoSite, phosphoELM]; GRK1 [PhosphoSite, phosphoELM]; GRK7 [PhosphoSite, phosphoELM]; MKNK2 [PhosphoSite, phosphoELM]
Phosphorylation at Ser288 by GRK2 [PhosphoSite, phosphoELM]; GRK3 [PhosphoSite, phosphoELM]; GRK4 [PhosphoSite, phosphoELM]; GRK5 [PhosphoSite, phosphoELM]; GRK6 [PhosphoSite, phosphoELM]; GRK1 [PhosphoSite, phosphoELM]; GRK7 [PhosphoSite, phosphoELM]; MKNK2 [PhosphoSite, phosphoELM]
Phosphorylation at Ser290 by GRK2 [PhosphoSite, phosphoELM]; GRK3 [PhosphoSite, phosphoELM]; GRK4 [PhosphoSite, phosphoELM]; GRK5 [PhosphoSite, phosphoELM]; GRK6 [PhosphoSite, phosphoELM]; GRK1 [PhosphoSite, phosphoELM]; GRK7 [PhosphoSite, phosphoELM]; MKNK2 [PhosphoSite, phosphoELM]
Phosphorylation at Ser294 by GRK2 [PhosphoSite, phosphoELM]; GRK3 [PhosphoSite, phosphoELM]; GRK4 [PhosphoSite, phosphoELM]; GRK5 [PhosphoSite, phosphoELM]; GRK6 [PhosphoSite, phosphoELM]; GRK1 [PhosphoSite, phosphoELM]; GRK7 [PhosphoSite, phosphoELM]; MKNK2 [PhosphoSite, phosphoELM]
Phosphorylation at Thr302 by GRK2 [PhosphoSite, phosphoELM]; GRK3 [PhosphoSite, phosphoELM]; GRK4 [PhosphoSite, phosphoELM]; GRK5 [PhosphoSite, phosphoELM]; GRK6 [PhosphoSite, phosphoELM]; GRK1 [PhosphoSite, phosphoELM]; GRK7 [PhosphoSite, phosphoELM]; MKNK2 [PhosphoSite, phosphoELM]
Phosphorylation at Thr307 by GRK2 [PhosphoSite, phosphoELM]; GRK3 [PhosphoSite, phosphoELM]; GRK4 [PhosphoSite, phosphoELM]; GRK5 [PhosphoSite, phosphoELM]; GRK6 [PhosphoSite, phosphoELM]; GRK1 [PhosphoSite, phosphoELM]; GRK7 [PhosphoSite, phosphoELM]; MKNK2 [PhosphoSite, phosphoELM]
Phosphorylation at Ser309 by GRK2 [PhosphoSite, phosphoELM]; GRK3 [PhosphoSite, phosphoELM]; GRK4 [PhosphoSite, phosphoELM]; GRK5 [PhosphoSite, phosphoELM]; GRK6 [PhosphoSite, phosphoELM]; GRK1 [PhosphoSite, phosphoELM]; GRK7 [PhosphoSite, phosphoELM]; MKNK2 [PhosphoSite, phosphoELM]
Phosphorylation at Thr310 by GRK2 [PhosphoSite, phosphoELM]; GRK3 [PhosphoSite, phosphoELM]; GRK4 [PhosphoSite, phosphoELM]; GRK5 [PhosphoSite, phosphoELM]; GRK6 [PhosphoSite, phosphoELM]; GRK1 [PhosphoSite, phosphoELM]; GRK7 [PhosphoSite, phosphoELM]; MKNK2 [PhosphoSite, phosphoELM]
Phosphorylation at Ser311 by GRK2 [PhosphoSite, phosphoELM]; GRK3 [PhosphoSite, phosphoELM]; GRK4 [PhosphoSite, phosphoELM]; GRK5 [PhosphoSite, phosphoELM]; GRK6 [PhosphoSite, phosphoELM]; GRK1 [PhosphoSite, phosphoELM]; GRK7 [PhosphoSite, phosphoELM]; MKNK2 [PhosphoSite, phosphoELM]
Binding partners, no direction known: CHRM2 [HINT, HPRD; PMID 15255931, 28298427]; RGS2 [CA1, Cui2007, Wang; PMID 9736641]

Intercellular roles and location: cell surface, extracellular, intracellular, plasma membrane, plasma membrane transmembrane, receptor, transmembrane